MNXR117474: RXN-12297.c

Reaction: H(+) (MNXM1) + (E)-2-pentenal (MNXM728410) + NADPH (MNXM738702) = NADP(+) (MNXM5) + (E)-pent-2-en-1-ol (MNXM731702)
Mass and charge balanced.
EC numbers: 1.1.1; 1.1.1.-

The same reaction in each source database:
- MetaCyc RXN-12297: (E)-2-pentenol + NADP+ <= (E)-2-pentenal + NADPH + H+
- Rhea 66448: (E)-pent-2-en-1-ol + NADP(+) = (E)-2-pentenal + NADPH + H(+)
- SABIO-RK 15384: H+ + NADPH + (E)-2-Pentenal = NADP+ + (E)-2-Penten-1-ol
- ModelSEED rxn19091 (RXN-12297.c): NADPH + H+ + (E)-2-penten-1-al = NADP + (E)-2-pentenol
- ModelSEED rxn22759 (RXN-12297.d): NADPH + H+ + (E)-2-penten-1-al = NADP + (E)-2-pentenol
